Relations of Homo sapiens ZNF3 in Comparative Toxicogenomics Database, through Pathway Commons
Pathway Commons computed the links between genes from records about chemicals. Many just mean that two genes share a chemical or a treatment in the cited papers.

ZNF3 has its expression controlled by EPHB4 [PMID 30597193].
ZNF3 is affected by 2,3,7,8-tetrachlorodibenzodioxine [PMID 14761676]; 2-methylcholine [PMID 21179406]; 3,3',5-triiodo-L-thyronine [PMID 14761676]; CGP 52608 [PMID 28238834]; Delta(9)-tetrahydrocannabinol [PMID 29691375]; N(alpha)-methyl-L-tryptophan [PMID 31054353]; benzo[a]pyrene [PMID 27901495]; copper(II) sulfate [PMID 19549813]; leflunomide [PMID 28988120]; paracetamol [PMID 26690555]; pentanal [PMID 26079696]; valproic acid [PMID 23179753].
ZNF3 is in a complex with RORA.